CCN4: pathway-derived functional interactions
Reactome functional interaction network. Organism: Homo sapiens.

CCN4 is acted on by [expression control] MYC.